fabH, 3-oxoacyl-[acyl-carrier-protein] synthase III (Escherichia coli K-12)
============================================================

Lipid-related gene in the LIPID MAPS Proteome Database (LMP007781). Gene ID 946003. UniProt P0A6R0.

Synonyms: ECK1077; JW1077
Summary: fabH is an essential gene. [More information is available at EcoGene: EG10277]. There are three -ketoacyl-ACP synthases (KAS) in Escherichia coli: FRAME: [More information is available at EcoCyc: EG10277].
Catalytic Activity: Acetyl-CoA + malonyl-[acyl-carrier-protein] = acetoacetyl-[acyl-carrier-protein] + CoA + CO(2).
Enzyme Regulation: Negatively regulated by acyl-ACP, possibly by binding to either the free enzyme or the acyl-enzyme intermediate. {ECO:0000269 PubMed:8631920}.
Function: Catalyzes the condensation reaction of fatty acid synthesis by the addition to an acyl acceptor of two carbons from malonyl-ACP. Catalyzes the first condensation reaction which initiates fatty acid synthesis and may therefore play a role in governing the total rate of fatty acid production. Possesses both acetoacetyl-ACP synthase and acetyl transacylase activities. Has some substrate specificity for acetyl-CoA. Its substrate specificity determines the biosynthesis of straight-chain of fatty acids instead of branched-chain.
Pathway: Lipid metabolism; fatty acid biosynthesis.
Similarity: Belongs to the FabH family. {ECO:0000305}.
Subcellular Location: Cytoplasm.
Subunit: Homodimer.
KEGG pathways: Fatty acid biosynthesis; Fatty acid biosynthesis, elongation; Fatty acid biosynthesis, initiation; Fatty acid metabolism; Metabolic pathways
BioCyc pathways: 7-keto-8-aminopelargonate biosynthesis I; biotin biosynthesis I; fatty acid biosynthesis initiation I; fatty acid biosynthesis initiation II; fatty acid elongation -- saturated; superpathway of fatty acid biosynthesis I (E. coli); superpathway of fatty acid biosynthesis initiation (E. coli); superpathway of fatty acids biosynthesis (E. coli)
GO function: 3-oxoacyl-[acyl-carrier-protein] synthase activity (IEA); beta-ketoacyl-acyl-carrier-protein synthase III activity (IDA)
GO process: fatty acid biosynthetic process (IEA); fatty acid metabolic process (IMP)
GO component: cytoplasm (IEA)
Domains: 3-Oxoacyl-[acyl-carrier-protein (ACP)] synthase III; 3-Oxoacyl-[acyl-carrier-protein (ACP)] synthase III C-terminal; 3-oxoacyl-[acyl-carrier-protein] synthase 3; Thiolase-like; Thiolase-like, subgroup